Schematic overview of metabolic pathways of P
Comprehensive genomic analysis of an indigenous Pseudomonas pseudoalcaligenes degrading phenolic compounds. Maryam Safari, et al. Sci Rep. 2019;9:12736. PMC6726644, Figure 9

Schematic overview of metabolic pathways of P. pseudoalcaligenes YKJ. The described pathways were found on the basis of genomic data, indicating the strain contains genes related to the ability of degrading aromatic compounds. A complete carbohydrate metabolic route including glycolysis, gluconeogenesis, Krebs cycle, the pentose phosphate pathway (PPP) and pyruvate metabolism are also present in the YKJ genome. The latter comprises the genes contributing to the secretion systems involving T4SS, T2SS, Tat and Sec-SRP systems. Several genes related to two-component regulatory systems are also available in the YKJ strain.

Candidate Homo sapiens genes, from OCR of the figure and alias matching: DMPK, HEXA, REST, AMT, DAP, TTR, AIR
